MNXR104121: Ribitol transport in via proton symporter

Reaction: PMF [side 1] + ribitol [side 1] = PMF [side 2] + ribitol [side 2]
Mass and charge balanced. Transport between compartments.
Compounds:
- PMF (MNXM01; mnx:PMF), H, charge 1, SMILES [H+]
- ribitol (MNXM1820; chebi:15963), C5H12O5, charge 0, SMILES OC[C@@H](O)[C@@H](O)[C@@H](O)CO

The same reaction in each source database:
- BiGG Rbtt2 (Ribitol transport in via proton symporter): H+ [cytosol] + Ribitol [cytosol] = H+ [extracellular] + Ribitol [extracellular]
- ModelSEED rxn05685 (TRANS-RXNAVI-26524.ce.brachyexp.RIBITOL_RIBITOL; Adonitol transport in via proton symport): H+ [outside] + Ribitol [outside] = H+ [inside] + Ribitol [inside]
